A compound

Properties
- Formula: C27H30O14
- Exact mass: 578.1636
- Mol weight: 578.5187

Classification
- Lipids > PK  Polyketides > PK13 Aromatic polyketides > PK1304 Anthracenes and phenanthrenes
- Phytochemical compounds > Polyketides > Anthraquinones > Anthraquinone type
- Glycosides > O-glycosides > Anthraquinone glycosides

The compound described above: Glucofrangulin A
KEGG compound C16802

Cross-references
- CAS: 21133-53-9
- PubChem: 96023326
- ChEBI: 80739
- NIKKAJI: J226.147B
